Reaction: salicin [side 1] = salicin [side 2]
Mass and charge balanced. Transport between compartments.

The same reaction in each source database:
- BiGG: Salicin C13H18O7 [model boundary] = Salicin C13H18O7 [extracellular]
- BiGG: Salicin C13H18O7 [periplasm] = Salicin C13H18O7 [extracellular]
- BiGG: Salicin C13H18O7 [cytosol] = Salicin C13H18O7 [periplasm]
- VMH: Salicin [extracellular] => Salicin [periplasm]

Names: Salicin exchange; Salicin transport transport via diffusion extracellular to periplasm; Salicin transport via permease

Source identifiers: BiGG EX_salcn_e, BiGG SALCNtex, BiGG SALCtpp, VMH SALCNtex
MetaNetX MNXR104264
